C5-Branched dibasic acid metabolism in Ogataea polymorpha
Subsystem of hanpo-GEM, a genome-scale metabolic model of Ogataea polymorpha. It holds 3 reactions and 3 genes.

reaction | equation | compartment | EC | gene rule | PMID
2-aceto-2-hydroxybutanoate synthase | 2-oxobutanoate + H+ + pyruvate => (S)-2-acetyl-2-hydroxybutanoate + CO2 | mitochondrion | 2.2.1.6 | (Hanpo2_15610 and Hanpo2_15448) or Hanpo2_15448 | 8972574
3-isopropylmalate dehydrogenase | (2R,3S)-3-isopropylmalate + NAD => (2S)-2-isopropyl-3-oxosuccinate + H+ + NADH | cytoplasm | 1.1.1.85 | Hanpo2_17429 | 6297759
acetolactate synthase | H+ + 2 pyruvate => 2-acetyllactic acid + CO2 | mitochondrion | 2.2.1.6 | (Hanpo2_15610 and Hanpo2_15448) or Hanpo2_15448 | 8972574

Genes: Hanpo2_15610, Hanpo2_15448, Hanpo2_17429